Possible Homo sapiens genes, matched automatically to the figure's text: TGFBR2, TGFBR1, TGFB3, TGFB1, TGFB2, SMAD4, SMAD2

Caption: Schematic representation of the pathway components in the integrated model. Numbers in the cartoon refer to the chemical reaction indices in .
Paper: Quantitative Modeling and Analysis of the Transforming Growth Factor β Signaling Pathway . Seung-Wook Chung, et al. Biophys J. 2009 Mar 4;96(5):1733-1750. PMC2717289, F1
Pathway figure: Schematic representation of the pathway components in the integrated model
